Pathway: fatty acid biosynthesis
Organism: Coxiella burnetii (strain RSA 331 / Henzerling II)

Class: Lipid metabolism

Member: Beta-ketoacyl-[acyl-carrier-protein] synthase III, gene fabH (COXBURSA331_A0602), UniProt A9NBY3, EC 2.3.1.180
  malonyl-[ACP] + acetyl-CoA + H(+) = 3-oxobutanoyl-[ACP] + CO2 + CoA [RHEA:12080]
  Location: Cytoplasm
  Function: Catalyzes the condensation reaction of fatty acid synthesis by the addition to an acyl acceptor of two carbons from malonyl-ACP. Catalyzes the first condensation reaction which initiates fatty acid synthesis and may therefore play a role in governing the total rate of fatty acid production. Possesses both acetoacetyl-ACP synthase and acetyl transacylase activities. Its substrate specificity determines the biosynthesis of branched-chain and/or straight-chain of fatty acids.
  Evidence for the pathway: by sequence model
Member: Enoyl-[acyl-carrier-protein] reductase [NADH], gene fabV (COXBURSA331_A0369), UniProt A9NB02, EC 1.3.1.9
  a 2,3-saturated acyl-[ACP] + NAD(+) = a (2E)-enoyl-[ACP] + NADH + H(+) [RHEA:10240]
  Evidence for the pathway: by sequence model
